TRPC7: pathway-derived functional interactions
Reactome functional interaction network. Organism: Homo sapiens.

TRPC7 is acted on by [catalysis] PSEN1, PSEN2.
TRPC7 is functionally linked, without direction, to [same complex] TRPC1, TRPC4, TRPC5.